Reaction: 2 [Thyroglobulin]-3,5-diiodo-L-tyrosine + Hydrogen peroxide <=> [Thyroglobulin]-L-thyroxine + Thyroglobulin dehydroalanine + 2 H2O
KEGG reaction R08523

Equation
2 [Thyroglobulin]-3,5-diiodo-L-tyrosine + Hydrogen peroxide <=> [Thyroglobulin]-L-thyroxine + Thyroglobulin dehydroalanine + 2 H2O

Compounds
- H2O (C00001, H2O)
- Hydrogen peroxide (C00027, H2O2)
- [Thyroglobulin]-L-thyroxine (C16729, C16H10I4N2O4R2)
- [Thyroglobulin]-3,5-diiodo-L-tyrosine (C16731, C10H8I2N2O3R2)
- Thyroglobulin dehydroalanine (C16734, C4H4N2O2R2)

Substrate-product pairs
- [Thyroglobulin]-L-thyroxine / [Thyroglobulin]-3,5-diiodo-L-tyrosine (RC00878)
- [Thyroglobulin]-3,5-diiodo-L-tyrosine / Thyroglobulin dehydroalanine (RC02138)

Enzymes
- iodide peroxidase (EC 1.11.1.8)

Comment
- thyroid peroxidase, TPO
- following after R08521

Cross-references
- RHEA: 48967
